Automatic matches of the figure's words to Homo sapiens gene names (unchecked): NT5C2, GMPS, TPMT

Caption: The hypoxanthine-guanine phosphoribosyl transferase enzyme (HPRT) processes 6-MP to thio-IMP, which is then converted to thio-XMP and thio-GMP. Subsequent metabolism of thio-GMP by kinases and reductases yields thio-dGTP which is incorporated into replicating DNA strands and triggers the DNA mismatch-repair machinery, leading to cell cycle arrest and apoptosis. The anti-leukemic effects of 6-MP are in part also attributed to a second metabolic pathway whereby thiopurine S-methyl transferase (TPMT) methylates thio-IMP to form methylthio-IMP (MeTIMP), which is a potent inhibitor of amidophosphoribosyltransferase (ATase), an enzyme catalyzing the committed step of de novo purine biosynthesis.
Paper: Clonal evolution mechanisms in NT5C2 mutant relapsed acute lymphoblastic leukemia. Gannie Tzoneva, et al. Nature. 2018 Jan 25;553(7689):511-514. PMC5931372, F1
Pathway figure: Clonal evolution mechanisms in NT5C2 mutant relapsed acute lymphoblastic leukemia
